Relations of Homo sapiens SOWAHC in Comparative Toxicogenomics Database, through Pathway Commons
Pathway Commons computed the links between genes from records about chemicals. Many just mean that two genes share a chemical or a treatment in the cited papers.

SOWAHC has its expression controlled by NOG [PMID 27188386]; PPARG [PMID 16197558]; TGFB1 [PMID 30165855].
SOWAHC has its state changed by OGA.
SOWAHC is affected by (-)-epigallocatechin 3-gallate [PMID 22079256]; 14-Deoxy-11,12-didehydroandrographolide [PMID 22101062]; 17beta-estradiol [PMID 30165855, 31614463]; 2,3,7,8-tetrachlorodibenzodioxine [PMID 20106945, 33387578]; Silver [PMID 26014281]; Zinc deficiency [PMID 18593933]; acrolein [PMID 32699268]; aflatoxin B1 [PMID 22100608, 27153756]; alpha-pinene [PMID 32699268]; aristolochic acid A [PMID 33212167]; benzo[a]pyrene [PMID 20106945, 26238291]; benzo[a]pyrene diol epoxide I [PMID 26238291]; bis(2-ethylhexyl) phthalate [PMID 31163220]; carbamazepine [PMID 25979313]; ciglitazone [PMID 16197558]; cisplatin [PMID 19561079]; copper(II) sulfate [PMID 19549813]; cyclosporin A [PMID 25562108]; dorsomorphin [PMID 27188386]; enzyme inhibitor [PMID 23301498]; hexadecanoic acid [PMID 28073184]; hydrogen peroxide [PMID 20044591]; lead(0) [PMID 28903495]; leflunomide [PMID 28988120]; methylisothiazolinone [PMID 31629900].
SOWAHC is affected by methylmercury chloride [PMID 28001369]; ozone [PMID 32699268]; paracetamol [PMID 22230336, 26690555, 29067470, 33387578]; pentanal [PMID 26079696]; phenobarbital [PMID 19159669]; pioglitazone [PMID 30031879]; potassium chromate [PMID 22079256]; sunitinib [PMID 31533062]; temozolomide [PMID 31758290]; trichostatin A [PMID 24935251]; tris(2-butoxyethyl) phosphate [PMID 29024780]; urethane [PMID 28818685]; valproic acid [PMID 23179753, 24383497, 24935251, 26272509, 27188386, 29154799]; volatile organic compound [PMID 32699268]; zoledronic acid [PMID 24714768].